Complex: Sstr2A-Oprm1 complex
Organism: Rattus norvegicus
Source: CORUM 5.0

Subunits:
1. Oprm1
2. Sstr2